Curated chemical-gene interactions, Comparative Toxicogenomics Database (part 1 of 2)
Organism: Gallus gallus

The compound results in increased expression of mRNA:
- AHR1A, CYP1B1, CYP2C18, CYP3A4, GCLC, GCLM, HMOX1, NFE2L2, NQO1, SOD1, SOD3 (PMID 32062552)
- ATG5, BECN1, DYNC1I2, MAP1LC3A, MAP1LC3B (PMID 28994040)
- CCNA2, CCND1, CCNE1, CDK1, CDK6 (PMID 35753640)
- CDKN1A, FOXO3, TP53 (PMID 25490952)
- RAC1 (PMID 21679763)

The compound results in decreased expression of mRNA:
- CAT, SOD1, SOD2 (PMID 20026153)
- CDC42, IQGAP1 (PMID 21679763)
- DNMT3A, DNMT3B (PMID 21278052)
- ROCK1, ROCK2 (PMID 18956198)
- FOXO1 (PMID 25490952)
- MTOR (PMID 28994040)

The compound results in increased expression of:
- ATF4, ATF6, CASP3, HSP90B1, HSPA5, NOS2 (PMID 25805271)

The compound results in increased expression of protein:
- ATG5, BECN1 (PMID 28994040)
- NFE2L2 (PMID 32062552)
- RAC1 (PMID 21679763)

The compound results in decreased expression of protein:
- CDC42, IQGAP1 (PMID 21679763)
- MTOR (PMID 28994040)

The compound results in increased activity of protein:
- MAPK1, MAPK3 (PMID 9535875)
- NOS2 (PMID 25805271)

The compound results in decreased activity of protein:
- CAT (PMID 28994040)
- SOD1 (PMID 32062552)

The compound results in decreased expression of:
- BCL2 (PMID 25805271)

Interactions in context:
- Selenium inhibits the reaction [the compound results in increased expression of ATF4] (PMID 25805271)
- Selenium inhibits the reaction [the compound results in increased expression of ATF6] (PMID 25805271)
- 4-phenylbutyric acid inhibits the reaction [[the compound Chloride results in increased abundance of the compound] which results in increased expression of ATF6B mRNA] (PMID 37831247)
- 4-phenylbutyric acid inhibits the reaction [[the compound Chloride results in increased abundance of the compound] which results in increased expression of ATF6B protein] (PMID 37831247)
- [the compound Chloride results in increased abundance of the compound] which results in increased expression of ATF6B mRNA (PMID 37831247)
- [the compound Chloride results in increased abundance of the compound] which results in increased expression of ATF6B protein (PMID 37831247)
- necrostatin-1 inhibits the reaction [[the compound Chloride results in increased abundance of the compound] which results in increased expression of ATF6B mRNA] (PMID 37831247)
- necrostatin-1 inhibits the reaction [[the compound Chloride results in increased abundance of the compound] which results in increased expression of ATF6B protein] (PMID 37831247)
- Sodium Selenite inhibits the reaction [[the compound Chloride results in increased abundance of the compound] which results in increased expression of ATF6B mRNA] (PMID 37831247)
- Sodium Selenite inhibits the reaction [[the compound Chloride results in increased abundance of the compound] which results in increased expression of ATF6B protein] (PMID 37831247)
- Selenium inhibits the reaction [the compound results in increased expression of ATG5 mRNA] (PMID 28994040)
- Selenium inhibits the reaction [the compound results in increased expression of ATG5 protein] (PMID 28994040)
- albicanol inhibits the reaction [[the compound Chloride results in increased abundance of the compound] which results in increased expression of BAK1 mRNA] (PMID 33502412)
- [the compound Chloride results in increased abundance of the compound] which results in increased expression of BAK1 mRNA (PMID 33502412)
- albicanol inhibits the reaction [[the compound Chloride results in increased abundance of the compound] which results in increased expression of BAX protein] (PMID 33502412)
- [the compound Chloride results in increased abundance of the compound] which results in increased expression of BAX mRNA (PMID 36435000)
- [the compound Chloride results in increased abundance of the compound] which results in increased expression of BAX protein (PMID 33502412)
- [Sodium Selenite results in increased abundance of Selenium] inhibits the reaction [[the compound Chloride results in increased abundance of the compound] which results in increased expression of BAX mRNA] (PMID 36435000)
- albicanol inhibits the reaction [[the compound Chloride results in increased abundance of the compound] which results in decreased expression of BCL2 mRNA] (PMID 33502412)
- albicanol inhibits the reaction [[the compound Chloride results in increased abundance of the compound] which results in decreased expression of BCL2 protein] (PMID 33502412)
- [the compound Chloride results in increased abundance of the compound] which results in decreased expression of BCL2 mRNA (PMID 33502412, 36435000)
- [the compound Chloride results in increased abundance of the compound] which results in decreased expression of BCL2 protein (PMID 33502412)
- [Sodium Selenite results in increased abundance of Selenium] inhibits the reaction [[the compound Chloride results in increased abundance of the compound] which results in decreased expression of BCL2 mRNA] (PMID 36435000)
- Selenium inhibits the reaction [the compound results in increased expression of BECN1 mRNA] (PMID 28994040)
- Selenium inhibits the reaction [the compound results in increased expression of BECN1 protein] (PMID 28994040)
- albicanol inhibits the reaction [[the compound Chloride results in increased abundance of the compound] which results in increased expression of CASP3 protein] (PMID 33502412)
- [the compound Chloride results in increased abundance of the compound] which results in increased expression of CASP3 protein (PMID 33502412)
- Nitric Oxide inhibits the reaction [the compound results in increased expression of CASP3 mRNA] (PMID 25490952)
- Selenium inhibits the reaction [the compound results in increased expression of CASP3] (PMID 25805271)
- spermine nitric oxide complex inhibits the reaction [the compound results in increased expression of CASP3 mRNA] (PMID 25490952)
- 4-phenylbutyric acid inhibits the reaction [[the compound Chloride results in increased abundance of the compound] which results in decreased expression of CASP8 mRNA] (PMID 37831247)
- 4-phenylbutyric acid inhibits the reaction [[the compound Chloride results in increased abundance of the compound] which results in decreased expression of CASP8 protein] (PMID 37831247)
- [the compound Chloride results in increased abundance of the compound] which results in decreased expression of CASP8 mRNA (PMID 37831247)
- [the compound Chloride results in increased abundance of the compound] which results in decreased expression of CASP8 protein (PMID 37831247)
- necrostatin-1 inhibits the reaction [[the compound Chloride results in increased abundance of the compound] which results in decreased expression of CASP8 mRNA] (PMID 37831247)
- necrostatin-1 inhibits the reaction [[the compound Chloride results in increased abundance of the compound] which results in decreased expression of CASP8 protein] (PMID 37831247)
- Sodium Selenite inhibits the reaction [[the compound Chloride results in increased abundance of the compound] which results in decreased expression of CASP8 mRNA] (PMID 37831247)
- Sodium Selenite inhibits the reaction [[the compound Chloride results in increased abundance of the compound] which results in decreased expression of CASP8 protein] (PMID 37831247)
- albicanol inhibits the reaction [[the compound Chloride results in increased abundance of the compound] which results in increased expression of CASP9 mRNA] (PMID 33502412)
- albicanol inhibits the reaction [[the compound Chloride results in increased abundance of the compound] which results in increased expression of CASP9 protein] (PMID 33502412)
- [the compound Chloride results in increased abundance of the compound] which results in increased expression of CASP9 mRNA (PMID 33502412, 36435000)
- [the compound Chloride results in increased abundance of the compound] which results in increased expression of CASP9 protein (PMID 33502412)
- [Sodium Selenite results in increased abundance of Selenium] inhibits the reaction [[the compound Chloride results in increased abundance of the compound] which results in increased expression of CASP9 mRNA] (PMID 36435000)
- [the compound Chloride results in increased abundance of the compound] which results in decreased activity of CAT protein (PMID 37831247)
- Selenium inhibits the reaction [the compound results in decreased activity of CAT protein] (PMID 28994040)
- Sodium Selenite inhibits the reaction [[the compound Chloride results in increased abundance of the compound] which results in decreased activity of CAT protein] (PMID 37831247)
- Nitric Oxide inhibits the reaction [the compound results in increased expression of CDKN1A mRNA] (PMID 25490952)
- spermine nitric oxide complex inhibits the reaction [the compound results in increased expression of CDKN1A mRNA] (PMID 25490952)
- the compound inhibits the reaction [CNTF protein results in increased phosphorylation of STAT3 protein] (PMID 16843830)
- [the compound Chloride results in increased abundance of the compound] which results in increased expression of CYCS mRNA (PMID 36435000)
- [Sodium Selenite results in increased abundance of Selenium] inhibits the reaction [[the compound Chloride results in increased abundance of the compound] which results in increased expression of CYCS mRNA] (PMID 36435000)
- 4-phenylbutyric acid inhibits the reaction [[the compound Chloride results in increased abundance of the compound] which results in increased expression of DDIT3 mRNA] (PMID 37831247)
- 4-phenylbutyric acid inhibits the reaction [[the compound Chloride results in increased abundance of the compound] which results in increased expression of DDIT3 protein] (PMID 37831247)
- [the compound Chloride results in increased abundance of the compound] which results in increased expression of DDIT3 mRNA (PMID 37831247)
- [the compound Chloride results in increased abundance of the compound] which results in increased expression of DDIT3 protein (PMID 37831247)
- necrostatin-1 inhibits the reaction [[the compound Chloride results in increased abundance of the compound] which results in increased expression of DDIT3 mRNA] (PMID 37831247)
- necrostatin-1 inhibits the reaction [[the compound Chloride results in increased abundance of the compound] which results in increased expression of DDIT3 protein] (PMID 37831247)
- Sodium Selenite inhibits the reaction [[the compound Chloride results in increased abundance of the compound] which results in increased expression of DDIT3 mRNA] (PMID 37831247)
- Sodium Selenite inhibits the reaction [[the compound Chloride results in increased abundance of the compound] which results in increased expression of DDIT3 protein] (PMID 37831247)
- Selenium inhibits the reaction [the compound results in increased expression of DYNC1I2 mRNA] (PMID 28994040)
- 4-phenylbutyric acid inhibits the reaction [[the compound Chloride results in increased abundance of the compound] which results in increased expression of EIF2AK2 protein] (PMID 37831247)
- 4-phenylbutyric acid inhibits the reaction [[the compound Chloride results in increased abundance of the compound] which results in increased expression of EIF2AK3 mRNA] (PMID 37831247)
- [the compound Chloride results in increased abundance of the compound] which results in increased expression of EIF2AK3 mRNA (PMID 37831247)
- [the compound Chloride results in increased abundance of the compound] which results in increased expression of EIF2AK3 protein (PMID 37831247)
- necrostatin-1 inhibits the reaction [[the compound Chloride results in increased abundance of the compound] which results in increased expression of EIF2AK3 mRNA] (PMID 37831247)
- necrostatin-1 inhibits the reaction [[the compound Chloride results in increased abundance of the compound] which results in increased expression of EIF2AK3 protein] (PMID 37831247)
- Sodium Selenite inhibits the reaction [[the compound Chloride results in increased abundance of the compound] which results in increased expression of EIF2AK3 mRNA] (PMID 37831247)
- Sodium Selenite inhibits the reaction [[the compound Chloride results in increased abundance of the compound] which results in increased expression of EIF2AK3 protein] (PMID 37831247)
- 4-phenylbutyric acid inhibits the reaction [[the compound Chloride results in increased abundance of the compound] which results in increased expression of ERN1 mRNA] (PMID 37831247)
- 4-phenylbutyric acid inhibits the reaction [[the compound Chloride results in increased abundance of the compound] which results in increased expression of ERN1 protein] (PMID 37831247)
- [the compound Chloride results in increased abundance of the compound] which results in increased expression of ERN1 mRNA (PMID 37831247)
- [the compound Chloride results in increased abundance of the compound] which results in increased expression of ERN1 protein (PMID 37831247)
- necrostatin-1 inhibits the reaction [[the compound Chloride results in increased abundance of the compound] which results in increased expression of ERN1 mRNA] (PMID 37831247)
- necrostatin-1 inhibits the reaction [[the compound Chloride results in increased abundance of the compound] which results in increased expression of ERN1 protein] (PMID 37831247)
- Sodium Selenite inhibits the reaction [[the compound Chloride results in increased abundance of the compound] which results in increased expression of ERN1 mRNA] (PMID 37831247)
- Sodium Selenite inhibits the reaction [[the compound Chloride results in increased abundance of the compound] which results in increased expression of ERN1 protein] (PMID 37831247)
- Nitric Oxide inhibits the reaction [the compound results in decreased expression of FOXO1 mRNA] (PMID 25490952)
- spermine nitric oxide complex inhibits the reaction [the compound results in decreased expression of FOXO1 mRNA] (PMID 25490952)
- Nitric Oxide inhibits the reaction [the compound results in increased expression of FOXO3 mRNA] (PMID 25490952)
- spermine nitric oxide complex inhibits the reaction [the compound results in increased expression of FOXO3 mRNA] (PMID 25490952)
- 4-phenylbutyric acid inhibits the reaction [[the compound Chloride results in increased abundance of the compound] which results in increased expression of GPR78 mRNA] (PMID 37831247)
- [the compound Chloride results in increased abundance of the compound] which results in increased expression of GPR78 mRNA (PMID 37831247)
- [the compound Chloride results in increased abundance of the compound] which results in increased expression of GPR78 protein (PMID 37831247)
- Sodium Selenite inhibits the reaction [[the compound Chloride results in increased abundance of the compound] which results in increased expression of GPR78 mRNA] (PMID 37831247)
- 4-phenylbutyric acid inhibits the reaction [[the compound Chloride results in increased abundance of the compound] which results in increased expression of GRP78 protein] (PMID 37831247)
- necrostatin-1 inhibits the reaction [[the compound Chloride results in increased abundance of the compound] which results in increased expression of GRP78 mRNA] (PMID 37831247)
- necrostatin-1 inhibits the reaction [[the compound Chloride results in increased abundance of the compound] which results in increased expression of GRP78 protein] (PMID 37831247)
- Sodium Selenite inhibits the reaction [[the compound Chloride results in increased abundance of the compound] which results in increased expression of GRP78 protein] (PMID 37831247)
- Selenium inhibits the reaction [the compound results in increased expression of HSP90B1] (PMID 25805271)
- Selenium inhibits the reaction [the compound results in increased expression of HSPA5] (PMID 25805271)
- 4-phenylbutyric acid inhibits the reaction [[the compound Chloride results in increased abundance of the compound] which results in increased expression of LITAF mRNA] (PMID 37831247)
- 4-phenylbutyric acid inhibits the reaction [[the compound Chloride results in increased abundance of the compound] which results in increased expression of LITAF protein] (PMID 37831247)
- [the compound Chloride results in increased abundance of the compound] which results in increased expression of LITAF mRNA (PMID 37831247)
- [the compound Chloride results in increased abundance of the compound] which results in increased expression of LITAF protein (PMID 37831247)
- necrostatin-1 inhibits the reaction [[the compound Chloride results in increased abundance of the compound] which results in increased expression of LITAF mRNA] (PMID 37831247)
- necrostatin-1 inhibits the reaction [[the compound Chloride results in increased abundance of the compound] which results in increased expression of LITAF protein] (PMID 37831247)
- Sodium Selenite inhibits the reaction [[the compound Chloride results in increased abundance of the compound] which results in decreased expression of LITAF mRNA] (PMID 37831247)
- Sodium Selenite inhibits the reaction [[the compound Chloride results in increased abundance of the compound] which results in decreased expression of LITAF protein] (PMID 37831247)
- Selenium inhibits the reaction [the compound results in increased expression of MAP1LC3A mRNA] (PMID 28994040)
- Selenium inhibits the reaction [the compound results in increased expression of MAP1LC3B mRNA] (PMID 28994040)
- 4-phenylbutyric acid inhibits the reaction [[the compound Chloride results in increased abundance of the compound] which results in increased expression of MAPK9 mRNA] (PMID 37831247)
- 4-phenylbutyric acid inhibits the reaction [[the compound Chloride results in increased abundance of the compound] which results in increased expression of MAPK9 protein] (PMID 37831247)
- [the compound Chloride results in increased abundance of the compound] which results in increased expression of MAPK9 mRNA (PMID 37831247)
- [the compound Chloride results in increased abundance of the compound] which results in increased expression of MAPK9 protein (PMID 37831247)
- necrostatin-1 inhibits the reaction [[the compound Chloride results in increased abundance of the compound] which results in increased expression of MAPK9 mRNA] (PMID 37831247)
- necrostatin-1 inhibits the reaction [[the compound Chloride results in increased abundance of the compound] which results in increased expression of MAPK9 protein] (PMID 37831247)
- Sodium Selenite inhibits the reaction [[the compound Chloride results in increased abundance of the compound] which results in increased expression of MAPK9 mRNA] (PMID 37831247)
- Sodium Selenite inhibits the reaction [[the compound Chloride results in increased abundance of the compound] which results in increased expression of MAPK9 protein] (PMID 37831247)
- 4-phenylbutyric acid inhibits the reaction [[the compound Chloride results in increased abundance of the compound] which results in increased expression of MLKL mRNA] (PMID 37831247)
- 4-phenylbutyric acid inhibits the reaction [[the compound Chloride results in increased abundance of the compound] which results in increased expression of MLKL protein] (PMID 37831247)
- [the compound Chloride results in increased abundance of the compound] which results in increased expression of MLKL mRNA (PMID 37831247)
- [the compound Chloride results in increased abundance of the compound] which results in increased expression of MLKL protein (PMID 37831247)
- necrostatin-1 inhibits the reaction [[the compound Chloride results in increased abundance of the compound] which results in increased expression of MLKL mRNA] (PMID 37831247)
- necrostatin-1 inhibits the reaction [[the compound Chloride results in increased abundance of the compound] which results in increased expression of MLKL protein] (PMID 37831247)
- Sodium Selenite inhibits the reaction [[the compound Chloride results in increased abundance of the compound] which results in increased expression of MLKL mRNA] (PMID 37831247)
- Sodium Selenite inhibits the reaction [[the compound Chloride results in increased abundance of the compound] which results in increased expression of MLKL protein] (PMID 37831247)
- Selenium inhibits the reaction [the compound results in decreased expression of MTOR mRNA] (PMID 28994040)
- Selenium inhibits the reaction [the compound results in decreased expression of MTOR protein] (PMID 28994040)
- albicanol inhibits the reaction [[the compound Chloride results in increased abundance of the compound] which results in increased activity of NOS2 protein] (PMID 33502412)
- albicanol inhibits the reaction [[the compound Chloride results in increased abundance of the compound] which results in increased expression of NOS2 mRNA] (PMID 33502412)
- albicanol inhibits the reaction [[the compound Chloride results in increased abundance of the compound] which results in increased expression of NOS2 protein] (PMID 33502412)
- [the compound Chloride results in increased abundance of the compound] which results in increased activity of NOS2 protein (PMID 33502412)
- [the compound Chloride results in increased abundance of the compound] which results in increased expression of NOS2 mRNA (PMID 33502412)
- [the compound Chloride results in increased abundance of the compound] which results in increased expression of NOS2 protein (PMID 33502412)
- Selenium inhibits the reaction [the compound results in increased activity of NOS2 protein] (PMID 25805271)
- Selenium inhibits the reaction [the compound results in increased expression of NOS2] (PMID 25805271)
- 4-phenylbutyric acid inhibits the reaction [[the compound Chloride results in increased abundance of the compound] which results in increased expression of PARP1 mRNA] (PMID 37831247)
- 4-phenylbutyric acid inhibits the reaction [[the compound Chloride results in increased abundance of the compound] which results in increased expression of PARP1 protein] (PMID 37831247)
- [the compound Chloride results in increased abundance of the compound] which results in increased expression of PARP1 mRNA (PMID 37831247)
- [the compound Chloride results in increased abundance of the compound] which results in increased expression of PARP1 protein (PMID 37831247)
- necrostatin-1 inhibits the reaction [[the compound Chloride results in increased abundance of the compound] which results in increased expression of PARP1 mRNA] (PMID 37831247)

Compound: Cadmium (MeSH D002104)
